Pathway figure: FERONIA signaling and related pathways
Paper: FERONIA and Her Pals: Functions and Mechanisms. Chao Li, et al. Plant Physiol. 2016 Aug;171(4):2379-2392. PMC4972288, F2
Possible Homo sapiens genes, matched automatically to the figure's text: FER

Caption: A model for FERONIA signaling and related pathways. FERONIA-related information is largely assembled from , ), ), and ) and other functional studies (, ). The ANXUR (ANX) pathway is derived from , , ). The THESEUS1 (THE1) depiction is derived from ). The RAC/ROP to auxin-regulated gene de-repression pathway is from , ), which also demonstrated auxin activation of RAC/ROPs. Pathways for GPI anchor assembly, GPI-AP modification, and their trafficking to membrane microdomains are largely based on findings in yeast and animals, mostly conserved in plants ( and references therein).
